Organism: Ralstonia nicotianae (strain ATCC BAA-1114 / GMI1000) (Ralstonia solanacearum)

Sub-pathway: N-formimidoyl-L-glutamate from L-histidine
Step 1 of 3: Histidine ammonia-lyase, gene hutH (RSc2646), UniProt Q8XW29, EC 4.3.1.3
  L-histidine = trans-urocanate + NH4(+) [RHEA:21232]
  Location: Cytoplasm
Step 2 of 3: Urocanate hydratase, gene hutU (RSc2647), UniProt Q8XW28, EC 4.2.1.49
  4-imidazolone-5-propanoate = trans-urocanate + H2O [RHEA:13101]
  Cofactors: NAD(+)
  Location: Cytoplasm
  Evidence for the pathway: by sequence model
Step 3 of 3: Imidazolonepropionase, gene hutI (RSc2644), UniProt Q8XW31, EC 3.5.2.7
  4-imidazolone-5-propanoate + H2O = N-formimidoyl-L-glutamate [RHEA:23660]
  Cofactors: Zn(2+), Fe(3+)
  Location: Cytoplasm
  Function: Catalyzes the hydrolytic cleavage of the carbon-nitrogen bond in imidazolone-5-propanoate to yield N-formimidoyl-L-glutamate. It is the third step in the universal histidine degradation pathway.
  Evidence for the pathway: by sequence model

Sub-pathway: L-glutamate from N-formimidoyl-L-glutamate (hydrolase route)
Step 1 of 1: Formimidoylglutamase, gene hutG (RSc2645), UniProt Q8XW30, EC 3.5.3.8
  N-formimidoyl-L-glutamate + H2O = formamide + L-glutamate [RHEA:22492]
  Cofactors: Mn(2+)
  Evidence for the pathway: by sequence model

Pathway: L-histidine degradation into L-glutamate (amino-acid degradation) in Ralstonia nicotianae (strain ATCC BAA-1114 / GMI1000) (Ralstonia solanacearum).
